Caption: Pathway for production and consumption of PHB in M. parvus OBBP. The pathways are based primarily on the work of Lidstrom () and Hanson and Hanson (), and all references are included in italics on the figure. An asterisk indicates that the results of this work support the proposed step in the pathway. The conversion of acetyl coenzyme A (acetyl-coA) to glyoxylate is shown as a dotted line because it was not observed under conditions of the present study. Note that PHB is used as a source of reducing power upon entering the TCA cycle.
Paper: Poly-3-Hydroxybutyrate Metabolism in the Type II Methanotroph Methylocystis parvus OBBP . Allison J. Pieja, et al. Appl Environ Microbiol. 2011 Sep;77(17):6012-6019. PMC3165381, F5
Pathway figure: Pathway for production and consumption of PHB in M
